Increase, Inflammation leads to Cholestasis, Pathology
Key event relationship 929, AOP-Wiki
Upstream event: Increase, Inflammation
Downstream event: Cholestasis, Pathology

Part of:
- Cholestatic Liver Injury induced by Inhibition of the Bile Salt Export Pump (ABCB11) (AOP 27)